Organism: Bacillus subtilis 168
Source: SubtiWiki

Genes in order:
1. gamR (BSU_02370): transcriptional regulator (GntR family)
2. ybgB (BSU_02380): unknown

Repressed by: gamR
Sigma factor: sigA

Operon: gamR to ybgB operon
